Caption: Mechanism of action of androgen receptor blockers (Apalutamide, Darolutamide, and Enzalutamide) in treating CRPC. Enzalutamide, Apalutamide, and Darolutamide are androgen receptor (AR) antagonists that effectively inhibit the androgen signaling pathway, crucial for the progression of castration-resistant prostate cancer (CRPC). Enzalutamide binds to the AR, preventing testosterone from attaching to the receptor. This inhibition blocks the translocation of the AR into the cell nucleus, thereby preventing the activation of AR target genes that promote cancer cell growth. In addition to direct AR antagonism, Abiraterone acetate targets androgen synthesis. It inhibits the enzyme 17α-hydroxylase and C17,20-lyase, which are essential for androgen production, by blocking their activity on the CYP-17. This action significantly reduces the levels of testosterone and other androgens, preventing their binding to the AR. Apalutamide and Darolutamide function similarly to Enzalutamide by binding to the AR and preventing its activation by testosterone. This inhibition blocks AR-mediated transcriptional activity, thereby hindering the growth of CRPC cells. By disrupting the androgen signaling pathway through these different mechanisms, these treatments aim to reduce AR activity and slow the progression of CRPC
Paper: Synergistic Strategies for Castration-Resistant Prostate Cancer: Targeting AR-V7, Exploring Natural Compounds, and Optimizing FDA-Approved Therapies. Muntajin Rahman, et al. Cancers (Basel). 2024 Aug;16(16). PMC11352813, F4
Pathway figure: Action of androgen receptor blockers (Apalutamide, Darolutamide, and Enzalutamide) in treating CRPC
